acrivastine
Homo sapiens, Comparative Toxicogenomics Database, MeSH C043648

Acrivastine results in increased expression of mRNA:
- FOS (PMID 12730611)
